Caption: Summary of candidate theragnostic biomarkers that reflect key drug targets in the Alzheimer disease (AD) process. Beta-secretase inhibitors should reduce cerebrospinal fluid (CSF) levels of amyloid beta (Aβ) isoforms starting at the first amino acid in the Aβ sequence (Aβ1-X). Gamma-secretase inhibitors should reduce Aβ1-40 and Aβ1-42 and increase Aβ1-14, Aβ1-15, and Aβ1-16. Both Aβ immunotherapy and anti-aggregation agents might be monitored by CSF levels of Aβ1-40 and Aβ1-42. Therapy-induced Aβ degradation might be monitored by CSF levels of different Aβ peptides, depending on the proteolytic pathway used for degradation. Aβ efflux from the brain to the blood might be monitored by measurement of Aβ in CSF and plasma. Inflammatory markers in plasma and CSF as well as CSF levels of CCL2 and chitotriosidase activity are putative markers of microglial activity and may change in response to treatments that influence microglial activity. Treatment with tau hyperphosphorylation inhibitors might be monitored with CSF phospho-tau (P-tau) levels. Downstream effects on axonal degeneration from disease-modifying treatments could be monitored by using the axonal damage markers CSF total tau (T-tau) and neurofilament light protein (NFL).
Paper: Use of theragnostic markers to select drugs for phase II/III trials for Alzheimer disease. Henrik Zetterberg, et al. Alzheimers Res Ther. 2010;2(6):32-32. PMC3031878, F1
Pathway figure: Summary of candidate theragnostic biomarkers that reflect key drug targets in the Alzheimer disease (AD) process
